MNXR123045: 5-Chloro-3,5-cyclohexadiene-l,2-diol-1-carboxylate dehydrogenase

Reaction: 5-chloro-3,5-cyclohexadiene-l,2-diol-1-carboxylate + NAD(+) = NADH + CO2 + 4-chlorocatechol
Mass and charge balanced.
Compounds:
- 5-chloro-3,5-cyclohexadiene-l,2-diol-1-carboxylate (MNXM10289; metacycM:CPD-10619), C7H6ClO4, charge -1, SMILES O=C([O-])[C@@]1(O)C=C(Cl)C=C[C@@H]1O
- NAD(+) (MNXM8; chebi:57540), C21H26N7O14P2, charge -1, SMILES NC(=O)C1=CC=C[N+]([C@@H]2O[C@H](COP(=O)([O-])OP(=O)([O-])OC[C@H]3O[C@@H](N4C=NC5=C4N=CN=C5N)[C@H](O)[C@@H]3O)[C@@H](O)[C@H]2O)=C1
- NADH (MNXM10; chebi:57945), C21H27N7O14P2, charge -2, SMILES NC(=O)C1=CN([C@@H]2O[C@H](COP(=O)([O-])OP(=O)([O-])OC[C@H]3O[C@@H](N4C=NC5=C4N=CN=C5N)[C@H](O)[C@@H]3O)[C@@H](O)[C@H]2O)C=CC1
- CO2 (MNXM13; chebi:16526), CO2, charge 0, SMILES O=C=O
- 4-chlorocatechol (MNXM2332; chebi:27772), C6H5ClO2, charge 0, SMILES OC1=C(O)C=C(Cl)C=C1
EC numbers: 1.3.1; 1.3.1.-

The same reaction in each source database:
- MetaCyc RXN-9874 (5-Chloro-3,5-cyclohexadiene-l,2-diol-1-carboxylate dehydrogenase): 5-chloro-3,5-cyclohexadiene-l,2-diol-1-carboxylate + NAD+ => 4-chlorocatechol + CO2 + NADH
- ModelSEED rxn25903 (5-Chloro-3,5-cyclohexadiene-l,2-diol-1-carboxylate dehydrogenase; RXN-9874.c): NAD + 5-chloro-3,5-cyclohexadiene-l,2-diol-1-carboxylate = NADH + CO2 + 4-Chlorocatechol
